Relations of Homo sapiens BANF1 in Comparative Toxicogenomics Database, through Pathway Commons
Gene-to-gene relations here were derived automatically, often by joining two papers through a shared chemical. They need not mean that one gene acts on the other.

BANF1 has its expression controlled by NAT10 [PMID 35877022].
BANF1 has its state changed by AQP7 [PMID 11972053, 32406909]; AQP9 [PMID 11972053, 19341753, 32406909]; AS3MT [PMID 28537708, 32406909]; CTSL [PMID 23968587, 32406909]; GSTO1 [PMID 16930657, 32406909]; PNP [PMID 12928150, 19248796, 32406909]; SLCO1B1 [PMID 16479312, 32406909].
BANF1 is affected by 4,4'-sulfonyldiphenol [PMID 34186270]; Arsenic Trioxide [PMID 25419056]; CD437 [PMID 12958071]; CGP 52608 [PMID 28238834]; Vitamin E [PMID 19244175]; aflatoxin B1 [PMID 27153756]; all-trans-retinoic acid [PMID 33167477]; antimycin A [PMID 33512557]; arsenite(3-) [PMID 32406909]; atrazine [PMID 22378314, 22982499]; azoxystrobin [PMID 33512557]; bisphenol A [PMID 37664457]; bisphenol F [PMID 34186270]; caffeine [PMID 35688186]; cobalt dichloride [PMID 19376846]; copper(II) oxide [PMID 25470785]; coumarin [PMID 35688186]; coumestrol [PMID 19167446]; diuron [PMID 35967413]; doxorubicin [PMID 29803840]; ivermectin [PMID 32959892]; perfluorooctanoic acid [PMID 26879310]; picoxystrobin [PMID 33512557]; pyrimidifen [PMID 33512557]; rotenone [PMID 33512557].
BANF1 is affected by sodium arsenite [PMID 34032870]; tebufenpyrad [PMID 33512557]; temozolomide [PMID 31758290]; thapsigargin [PMID 22378314]; tunicamycin [PMID 22378314].
BANF1 is in a complex with G3BP1 [PMID 17620012]; RORA.